Glycerophospholipid metabolism in Escherichia coli (strain 55989 / EAEC)

Class: Membrane lipid metabolism

Member: Glycerol-3-phosphate dehydrogenase [NAD(P)+], gene gpsA (EC55989_4075), UniProt B7L734, EC 1.1.1.94
  dihydroxyacetone phosphate + NADH + H(+) => sn-glycerol 3-phosphate + NAD(+) [RHEA:11092]
  dihydroxyacetone phosphate + NADPH + H(+) => sn-glycerol 3-phosphate + NADP(+) [RHEA:11096]
  Location: Cytoplasm
  Evidence for the pathway: by sequence model
